Left side:
- S-hexadecanoyl-N-acetylcysteine methyl ester [S-palmitoyl-N-acetylcysteine methyl ester]: CHEBI:233604; formula C22H41NO4S, charge 0; SMILES CCCCCCCCCCCCCCCC(=O)SCC(NC(C)=O)C(=O)OC
- H2O [water]: CHEBI:15377; formula H2O, charge 0; SMILES O
Right side:
- N-acetylcysteine methyl ester: CHEBI:233605; formula C6H11NO3S, charge 0; SMILES COC(=O)C(CS)NC(C)=O
- hexadecanoate: CHEBI:7896; formula C16H31O2, charge -1; SMILES CCCCCCCCCCCCCCCC(=O)[O-]
- H(+) [hydron]: CHEBI:15378; formula H, charge 1; SMILES [H+]
Reaction SMILES (left to right): CCCCCCCCCCCCCCCC(=O)SCC(NC(C)=O)C(=O)OC.[H]O[H]>>COC(=O)C(CS)NC(C)=O.CCCCCCCCCCCCCCCC(=O)[O-].[H+]
Status: approved, chemically balanced.

Enzymes curated in Swiss-Prot (5 proteins, 5 organisms):
- Homo sapiens (Human): PPT1, Palmitoyl-protein thioesterase 1 (P50897; experimental; PMID:12855696)
- Bos taurus (Bovine): PPT1, Palmitoyl-protein thioesterase 1 (P45478; by similarity)
- Macaca fascicularis (Crab-eating macaque) (Cynomolgus monkey): PPT1, Palmitoyl-protein thioesterase 1 (Q8HXW6; by similarity)
- Mus musculus (Mouse): Ppt1, Palmitoyl-protein thioesterase 1 (O88531; by similarity)
- Rattus norvegicus (Rat): Ppt1, Palmitoyl-protein thioesterase 1 (P45479; by similarity)

Literature: PMID:12855696

These participants make up RHEA:84103: S-hexadecanoyl-N-acetylcysteine methyl ester + H2O = N-acetylcysteine methyl ester + hexadecanoate + H(+)
Specific form of: a thioester + H2O = a thiol + a carboxylate + H(+) (RHEA:82919)
